Pathway figure: Schematic representation of the ergosterol and HA biosynthetic pathways
Paper: Effects of Trichothecene Production on the Plant Defense Response and Fungal Physiology: Overexpression of the Trichoderma arundinaceum tri4 Gene in T. harzianum. R. E. Cardoza, et al. Appl Environ Microbiol. 2015 Sep;81(18):6355-6366. PMC4542248, FIG 1
Candidate Homo sapiens genes, from OCR of the figure and alias matching: KCNH2, LGI1

Caption: Schematic representation of the ergosterol and HA biosynthetic pathways. Chemical structures of HA and the intermediates have been included. The tri4 and tri5 genes, belonging to the trichothecene pathway, which were expressed in the T. harzianum strain to produce EPT, are labeled with circles. Genes and enzymes are indicated in italic and capital letters, respectively.
